# ProstaglandinE2 (made or released through PTGES2)
Organism: Homo sapiens

Receptors in cell-cell communication lists:
1. PTGER1 (Prostaglandin E2 receptor EP1 subtype): listed by CellPhoneDB v5; Signaling by Prostaglandin; ligand-receptor
2. PTGER2 (Prostaglandin E2 receptor EP2 subtype): listed by CellPhoneDB v5; Signaling by Prostaglandin; ligand-receptor
3. PTGER3 (Prostaglandin E2 receptor EP3 subtype): listed by CellPhoneDB v5; Signaling by Prostaglandin; ligand-receptor
4. PTGER4 (Prostaglandin E2 receptor EP4 subtype): listed by CellPhoneDB v5; Signaling by Prostaglandin; ligand-receptor